MNXR181852: aldehyde dehydrogenase [NAD(P)+]

Reaction: NADH + triacontanoate = 16-triacontenal + NAD(+) + H2O
Not balanced or not checked.
Compounds:
- NADH (MNXM10; chebi:57945), C21H27N7O14P2, charge -2, SMILES NC(=O)C1=CN([C@@H]2O[C@H](COP(=O)([O-])OP(=O)([O-])OC[C@H]3O[C@@H](N4C=NC5=C4N=CN=C5N)[C@H](O)[C@@H]3O)[C@@H](O)[C@H]2O)C=CC1
- triacontanoate (MNXM61353; chebi:31004), C30H59O2, charge -1, SMILES CCCCCCCCCCCCCCCCCCCCCCCCCCCCCC(=O)[O-]
- 16-triacontenal (MNXM33535; metacycM:CPD-8467), C30H58O, charge 0, SMILES CCCCCCCCCCCCC/C=C/CCCCCCCCCCCCCCC=O
- NAD(+) (MNXM8; chebi:57540), C21H26N7O14P2, charge -1, SMILES NC(=O)C1=CC=C[N+]([C@@H]2O[C@H](COP(=O)([O-])OP(=O)([O-])OC[C@H]3O[C@@H](N4C=NC5=C4N=CN=C5N)[C@H](O)[C@@H]3O)[C@@H](O)[C@H]2O)=C1
- H2O (WATER; mnx:WATER), H2O, charge 0, SMILES [H]O[H]
EC numbers: 1.2.1.5 (aldehyde dehydrogenase [NAD(P)(+)])

The same reaction in each source database:
- ModelSEED rxn36538 (aldehyde dehydrogenase [NAD(P)+]; ALDEHYDE-DEHYDROGENASE-NADORNOP+-RXN.c.metaexp.CPD-7837_CPD-8467_NAD_NADH; ALDH; aldehyde:NAD(P)+ oxidoreductase): H2O + NAD + 16-triacontenal = NADH + melissate
